BASC (BRCA-1-associated genome surveillance complex)
Signalling relations curated in SPIKE. Organism: Homo sapiens.
involved in the recognition and repair of aberrant DNA structures. BASC, a super complex of BRCA1 associated proteins involved in the recognition and repair of aberrant DNA structures. Genes Dev. 2000 Apr 15;14(8):927-39.

Complex with members: BRCA1, MSH2, MSH6, MLH1, ATM, BLM, MRN, RFC